Pathway figure: Regulation of the NFKB signaling pathway by MALT1 and BIRC3-MALT1
Paper: Novel developments in the pathogenesis and diagnosis of extranodal marginal zone lymphoma. Max I. Schreuder, et al. J Hematop. 2017 Dec;10(3-4):91-107. PMC5712330, F4
Candidate Homo sapiens genes, from OCR of the figure and alias matching: CARD11, MALT1, BCL10, TRAF6, RELB, TNFAIP3, CYLD, BIRC3, TRAF2, RELA

Caption: Regulation of the NF-κB signaling pathway by MALT1 and BIRC3-MALT1. a Overview of MALT1-dependent activation and regulation of the NF-κB pathway via its adaptor and protease functions. Through its adaptor functions, it recruits the CARD11/BCL10/TRAF6 complex, which results in polyubiquitination and degradation of NEMO, thereby activating the IKK complex, which phosphorylates IκB and activates NF-κB. MALT1 protease activity controls NF-κB activation by promoting the degradation of both positive (HOIL1, RelB, BCL10) and negative (TNFAIP3, CYLD) regulators of this pathway. b The chimeric fusion protein BIRC3-MALT1 is created by the chromosomal translocation t(11;18)(q21;q21) in extranodal marginal zone lymphoma. The oncogenic potential of BIRC3-MALT1 relies on its ability to activate both the canonical and non-canonical pathways through multiple mechanisms. BIRC3-MALT1 is activated through auto-oligomerization, which results in the recruitment of TRAF2/RIP1 via the BIRC3 moiety that triggers RIP1 ubiquitination and canonical NF-κB activation. In addition, recruitment of TRAF6/TAB/TAK1 induces NEMO ubiquitination and also canonical NF-κB signaling. In parallel, BIRC3-MALT1 causes deregulated MALT1 paracaspase activity, which results in proteolytic cleavage of NIK, creating a constitutively active NIK fragment that stimulates IKKα and the non-canonical NF-κB pathway
